Organism: Vibrio cholerae serotype O1 (strain ATCC 39541 / Classical Ogawa 395 / O395)

Sub-pathway: 1,4-dihydroxy-2-naphthoate from chorismate
Step 2 of 7: 2-succinyl-5-enolpyruvyl-6-hydroxy-3-cyclohexene-1-carboxylate synthase, gene menD (VC0395_A1561), UniProt A5F6T1, EC 2.2.1.9
  isochorismate + 2-oxoglutarate + H(+) = 5-enolpyruvoyl-6-hydroxy-2-succinyl-cyclohex-3-ene-1-carboxylate + CO2 [RHEA:25593]
  Cofactors: Mg(2+), Mn(2+), thiamine diphosphate
  Evidence for the pathway: by sequence model

Pathway: 1,4-dihydroxy-2-naphthoate biosynthesis (quinol/quinone metabolism) in Vibrio cholerae serotype O1 (strain ATCC 39541 / Classical Ogawa 395 / O395).
